Regulon: HutC regulon
Organism: Bradyrhizobium japonicum USDA 110
Source: RegPrecise 3
Regulator type: Transcription factor
Regulation mode: repressor
Size: 8 genes in 2 operons
Method: comparative genomics reconstruction; positions are relative to the first gene's start codon
Biological process: Histidine utilization
Effector: cis-Urocanic acid
Regulator family: GntR/Others
Regulator locus tag: blr6245
Regulog: HutC - Rhizobiales

Regulated operons:
- hutF-hutC-hisX-hisY-hisZ. Site: TATATGTCTAGACATATA at -53 (score 5.6). Genes: hutF (blr6244): Formiminoglutamic iminohydrolase (EC 3.5.3.13); hutC (blr6245): Histidine utilization repressor, GntR family; hisX (blr6246): Putative histidine ABC transporter, substrate binding protein; hisY (blr6247): Putative histidine ABC transporter, permease protein; hisZ (blr6248): Putative histidine ABC transporter, ATPase protein.
- hutI-hutH-hutU. Site: TATATGTCTAGACATATA at -64 (score 5.6). Genes: hutI (bll6243): Imidazolonepropionase (EC 3.5.2.7); hutH (bll6242): Histidine ammonia-lyase (EC 4.3.1.3); hutU (bll6241): Urocanate hydratase (EC 4.2.1.49).
